Organism: Homo sapiens
Source: UniProt family, family

Members (12):
SLC5A1, SLC5A10, SLC5A11, SLC5A12, SLC5A2, SLC5A3, SLC5A4, SLC5A5, SLC5A6, SLC5A7, SLC5A8, SLC5A9

Category: Sodium:solute symporter (SSF) (TC 2.A.21)